EC 2.7.1.1: hexokinase (BRENDA) (part 11 of 17)
Reaction: ATP + D-hexose = ADP + D-hexose 6-phosphate

Protein in Trypanosoma cruzi: hexokinase I [Racagni 1983, Tahira 1980]; HK (Q8ST54) (strains Y and EP, similar to hexokinase IV) [Caceres 2003]; studied in [Sanz-Rodriguez 2007]
Natural substrates and products in Trypanosoma cruzi: D-glucose + ATP -> D-glucose 6-phosphate + ADP (glycolytic enzyme) [Caceres 2003]
Substrates and products in Trypanosoma cruzi: D-glucose + ATP -> ADP + D-glucose 6-phosphate [Racagni 1983]; D-fructose + ATP -> ADP + D-fructose 6-phosphate [Tahira 1980]; D-glucose + ATP -> ADP + D-glucose 6-phosphate (most active with D-glucose) [Tahira 1980]; D-mannose + ATP -> ADP + D-mannose 6-phosphate [Tahira 1980]; GTP + D-glucose -> GDP + D-glucose 6-phosphate (can partially replace ATP) [Tahira 1980]; UTP + D-glucose -> UDP + D-glucose 6-phosphate (can partially replace ATP) [Tahira 1980]; D-glucose + ATP -> ADP + D-glucose 6-phosphate (specific for glucose) [Caceres 2003]; not: diphosphate [Caceres 2003]; not: mannose [Caceres 2003]; not: fructose [Caceres 2003]; not: D-galactose [Caceres 2003]; ATP + D-glucose -> ADP + D-glucose 6-phosphate [Sanz-Rodriguez 2007]
Cofactors in Trypanosoma cruzi: ATP [Racagni 1983, Caceres 2003]; ATP (absolute requirement for Mg2+ and ATP) [Tahira 1980]
Metals and ions in Trypanosoma cruzi: Mg2+ (absolute requirement for Mg2+ and ATP) [Tahira 1980]; Mg2+ (MgCl2 is most effective, followed by MnCl2 with 16% of the activity found with MgCl2) [Caceres 2003]; Mg2+ (strict requirement for divalent metal ions) [Caceres 2003]; Mn2+ (MgCl2 is most effective, followed by MnCl2 with 16% of the activity found with MgCl2) [Caceres 2003]; Mn2+ (strict requirement for divalent metal ions) [Caceres 2003]
Inhibitors (-) in Trypanosoma cruzi: 5-thio-D-glucose (marked inhibition) [Racagni 1983]; ADP (noncompetitive to glucose, competitive to ATP) [Racagni 1983]; not inhibited by D-glucose 6-phosphate [Racagni 1983]; N-acetyl-D-glucosamine (competitive to glucose) [Racagni 1983]; ADP [Tahira 1980]; D-glucose 6-phosphate [Tahira 1980]; ADP (natural hexokinase from epimastigotes) [Caceres 2003]; diphosphate (natural hexokinase from epimastigotes, mixed-type inhibition) [Caceres 2003]; not inhibited by D-fructose; not inhibited by D-glucose 6-phosphate; not inhibited by trehalose 6-phosphate [Caceres 2003]; (2-pyridin-4-ylethane-1,1-diyl)bis(phosphonic acid) (mixed to non-competitive inhibitors against ATP, non-competitive against D-glucose) [Sanz-Rodriguez 2007]; (3-bromo-phenyl)-aminomethylene-1,1-bisphosphonate [Sanz-Rodriguez 2007]; (9-ethyl-9H-3-carbazolyl)-aminomethylene-1,1-bisphosphonate [Sanz-Rodriguez 2007]; 2-(pyridin-4-yl)-1-hydroxyethane-1,1-bisphosphonate [Sanz-Rodriguez 2007]; diphosphate (non-competitive inhibition towards ATP, mixed-type towards D-glucose; non-competitive inhibitor) [Sanz-Rodriguez 2007]; enzyme is not affected by D-glucose 6-phosphate; TcHK is not affected by D-glucose 6-phosphate [Sanz-Rodriguez 2007]; [[(3-bromophenyl)amino]methylene]bis(phosphonic acid) (mixed to non-competitive inhibitors against ATP, competitive against D-glucose) [Sanz-Rodriguez 2007]; [[(9-ethyl-9H-carbazol-3-yl)amino]methylene]bis(phosphonic acid) (mixed to non-competitive inhibitors against ATP, competitive against D-glucose) [Sanz-Rodriguez 2007]
Ki in Trypanosoma cruzi: 0.3 mM for N-acetyl-D-glucosamine [Racagni 1983]; 0.4 mM for 5-thio-D-glucose [Racagni 1983]; 1.5 mM for ADP (competitive to ATP) [Racagni 1983]; 7 mM for ADP (noncompetitive to glucose) [Racagni 1983]; 0.13 mM for ADP [Tahira 1980]; 1.4 mM for D-glucose 6-phosphate [Tahira 1980]; 0.5 mM for diphosphate (natural hexokinase from epimastigotes, at pH 7.5) [Caceres 2003]; 0.7 mM for diphosphate (recombinant hexokinase expressed in Escherichia coli, at pH 7.5) [Caceres 2003]; 1.3 mM for ADP (natural hexokinase from epimastigotes, at pH 7.5) [Caceres 2003]; 0.0004 mM for (3-bromo-phenyl)-aminomethylene-1,1-bisphosphonate (varied substrate is D-glucose, in the presence of 1 mM ATP and 3 mM MgCl2, Kis) [Sanz-Rodriguez 2007]; 0.0005 mM for (9-ethyl-9H-3-carbazolyl)-aminomethylene-1,1-bisphosphonate (varied substrate is D-glucose, in the presence of 1 mM ATP and 3 mM MgCl2, Kis) [Sanz-Rodriguez 2007]; 0.0006 mM for (3-bromo-phenyl)-aminomethylene-1,1-bisphosphonate (varied substrate is ATP, in the presence of 2 mM D-glucose and 3 mM MgCl2, Kis) [Sanz-Rodriguez 2007]; 0.0012 mM for (3-bromo-phenyl)-aminomethylene-1,1-bisphosphonate (varied substrate is ATP, in the presence of 2 mM D-glucose and 3 mM MgCl2, Kii) [Sanz-Rodriguez 2007]; 0.0017 mM for (9-ethyl-9H-3-carbazolyl)-aminomethylene-1,1-bisphosphonate (varied substrate is ATP, in the presence of 2 mM D-glucose and 3 mM MgCl2, Kis) [Sanz-Rodriguez 2007]; 0.0028 mM for (9-ethyl-9H-3-carbazolyl)-aminomethylene-1,1-bisphosphonate (varied substrate is ATP, in the presence of 2 mM D-glucose and 3 mM MgCl2, Kii) [Sanz-Rodriguez 2007]; 0.0028 mM for 2-(pyridin-4-yl)-1-hydroxyethane-1,1-bisphosphonate (varied substrate is ATP, in the presence of 2 mM D-glucose and 3 mM MgCl2, Kis) [Sanz-Rodriguez 2007]; 0.0033 mM for 2-(pyridin-4-yl)-1-hydroxyethane-1,1-bisphosphonate (varied substrate is D-glucose, in the presence of 1 mM ATP and 3 mM MgCl2, Kis) [Sanz-Rodriguez 2007]; 0.0043 mM for 2-(pyridin-4-yl)-1-hydroxyethane-1,1-bisphosphonate (varied substrate is ATP, in the presence of 2 mM D-glucose and 3 mM MgCl2, Kii) [Sanz-Rodriguez 2007]; 0.006 mM for 2-(pyridin-4-yl)-1-hydroxyethane-1,1-bisphosphonate (varied substrate is D-glucose, in the presence of 1 mM ATP and 3 mM MgCl2, Kii) [Sanz-Rodriguez 2007]; 22-83 mM for [[(9-ethyl-9H-carbazol-3-yl)amino]methylene]bis(phosphonic acid) (against ATP, Kii) [Sanz-Rodriguez 2007]; 32.8 mM for (2-pyridin-4-ylethane-1,1-diyl)bis(phosphonic acid) (against ATP, Kis) [Sanz-Rodriguez 2007]
Ki in Trypanosoma cruzi: 33.3 mM for (2-pyridin-4-ylethane-1,1-diyl)bis(phosphonic acid) (against D-glucose, Kis) [Sanz-Rodriguez 2007]; 34.3 mM for (2-pyridin-4-ylethane-1,1-diyl)bis(phosphonic acid) (Kii) [Sanz-Rodriguez 2007]; 36 mM for (2-pyridin-4-ylethane-1,1-diyl)bis(phosphonic acid) (against D-glucose, Kii) [Sanz-Rodriguez 2007]; 2281 mM for [[(9-ethyl-9H-carbazol-3-yl)amino]methylene]bis(phosphonic acid) (against D-glucose, Kis) [Sanz-Rodriguez 2007]; 2282 mM for [[(9-ethyl-9H-carbazol-3-yl)amino]methylene]bis(phosphonic acid) (against ATP, Kis) [Sanz-Rodriguez 2007]; 3020 mM for [[(3-bromophenyl)amino]methylene]bis(phosphonic acid) (against D-glucose, Kis) [Sanz-Rodriguez 2007]; 3021 mM for [[(3-bromophenyl)amino]methylene]bis(phosphonic acid) (against ATP, Kii) [Sanz-Rodriguez 2007]; 3021 mM for [[(3-bromophenyl)amino]methylene]bis(phosphonic acid) (against ATP, Kis) [Sanz-Rodriguez 2007]
KM in Trypanosoma cruzi: 0.09 mM for D-glucose [Racagni 1983]; 0.4 mM for ATP [Racagni 1983]; 0.85 mM for D-mannose [Tahira 1980]; 1 mM for D-fructose [Tahira 1980]; 0.043 mM for D-glucose (natural hexokinase from epimastigotes, at pH 7.5) [Caceres 2003]; 0.06 mM for D-glucose (recombinant hexokinase expressed in Escherichia coli XL-1 Blue, at pH 7.5) [Caceres 2003]; 0.32-0.38 mM for ATP (natural and recombinant hexokinase, expressed in Escherichia coli XL-1 Blue, at pH 7.5) [Caceres 2003]; 0.03 mM for ATP [Sanz-Rodriguez 2007]; 0.463 mM for D-glucose [Sanz-Rodriguez 2007]
kcat in Trypanosoma cruzi: natural hexokinase: 68160/min, recombinant hexokinase expressed in Escherichia coli XL-1 Blue: 18913/min, at pH 7.5 [Caceres 2003]
Specific activity in Trypanosoma cruzi: 9.27 µmol/min/mg (recombinant hexokinase expressed in Escherichia coli XL-1 Blue, at 25°C, pH 7.5) [Caceres 2003]; 19.44 µmol/min/mg (natural hexokinase from epimastigotes, at 25°C, pH 7.5) [Caceres 2003]
Localisation in Trypanosoma cruzi: glycosome (in glycosome-enriched fraction) [Caceres 2003]; sequence contains an N-terminal peroxisome-targeting signal, PTS-2, subcellular distribution [Caceres 2003]; glycosome [Sanz-Rodriguez 2007]
Source tissue in Trypanosoma cruzi: epimastigote [Racagni 1983, Tahira 1980, Caceres 2003]
Subunits in Trypanosoma cruzi: dimer (2 * 49000, at high ionic strength the enzyme exists as dimer, SDS-PAGE) [Caceres 2003]; tetramer (4 * 52000, predominant form, enzyme exists in several aggregation states, calculated from the amino acid sequence, 4 * 49000, SDS-PAGE) [Caceres 2003]
Molecular weight in Trypanosoma cruzi: 49000 Da (2 * 49000, at high ionic strength the enzyme exists as dimer, SDS-PAGE) [Caceres 2003]; 49000 Da (4 * 52000, predominant form, enzyme exists in several aggregation states, calculated from the amino acid sequence, 4 * 49000, SDS-PAGE) [Caceres 2003]; 52000 Da (4 * 52000, predominant form, enzyme exists in several aggregation states, calculated from the amino acid sequence, 4 * 49000, SDS-PAGE) [Caceres 2003]; 100000 Da (natural hexokinase, dimer, at high ionic strength, enzyme exists in several aggregation states) [Caceres 2003]; 180000 Da (recombinant hexokinase expressed in Escherichia coli XL-1 Blue, at low ionic strength, gel filtration) [Caceres 2003]; 200000 Da (gel filtration) [Caceres 2003]; 200000 Da (natural hexokinase, tetramer, at low ionic strength, enzyme exists in several aggregation states) [Caceres 2003]
pH optimum in Trypanosoma cruzi: 6.5 (optimal activity at pH 6.5 and 9.0 at 37°C) [Tahira 1980]; 9 (optimal activity at pH 6.5 and 9.0 at 37°C) [Tahira 1980]; 7.5 (assay at) [Caceres 2003]; 7.5-8.8 [Caceres 2003]
Temperature optimum in Trypanosoma cruzi: 37 °C (assay at) [Tahira 1980]
pI in Trypanosoma cruzi: 9.67 (calculated basic isoelectric point) [Caceres 2003]
Storage in Trypanosoma cruzi: at least 3 months, stable [Tahira 1980]
Cloning in Trypanosoma cruzi: hexokinase gene is cloned, sequenced and expressed in Escherichia coli XL-1 Blue, gene encodes a polypeptide of 471 amino acids [Caceres 2003]
Purification in Trypanosoma cruzi: hexokinase I, 103fold [Tahira 1980]; 48.6fold: natural hexokinase from epimastigotes, 66.3fold: recombinant hexokinase expressed in Escherichia coli XL-1 Blue [Caceres 2003]
Application in Trypanosoma cruzi: pharmacology (enzyme may constitute an interesting drug target) [Caceres 2003]
Names used in Trypanosoma cruzi: ATP-dependent hexokinase [Sanz-Rodriguez 2007]; TcHK [Sanz-Rodriguez 2007]

Protein in Sus scrofa: hexokinase IV [Vandercammen 1991]; adult pigs; 2 enzyme forms: hexokinase type II and type III [Stocchi 1983]; 2 enzyme forms: hexokinase type II and type III [Magnani 1983]; boar [Medrano 2006]
Natural substrates and products in Sus scrofa: D-glucose + ATP -> D-glucose 6-phosphate + ADP (the presence of type III hexokinase enables the adult pig erythrocytes to metabolize low but appreciable amounts of glucose) [Magnani 1983]; ATP + D-glucose -> ADP + D-glucose 6-phosphate (the presence of 0.5 mM glucose induced total hexokinase activity in supernatants from sperm extracts of 1.7 mIU/mg protein, while the same concentration of both fructose, mannose, and sorbitol induced total hexokinase activity from 0.3 mIU/mg protein to 0.60 IU/mg protein. Diluted boar sperm from fresh ejaculates phosphorylates glucose through the hexokinase step much more efficiently than fructose or mannose. This difference facilitates a much more rapid intake of glucose into glycolysis than the other sugars) [Medrano 2006]
Substrates and products in Sus scrofa: ATP + 2-deoxy-D-glucose -> ADP + 2-deoxy-D-glucose 6-phosphate [Vandercammen 1991]; D-glucose + ATP -> ADP + D-glucose 6-phosphate [Vandercammen 1991, Stocchi 1983, Magnani 1983]; D-mannose + ATP -> ADP + D-mannose 6-phosphate [Vandercammen 1991]; ATP + 2-deoxy-D-glucose -> ADP + 2-deoxy-D-glucose 6-phosphate (hexokinase III: 151% of the activity with glucose) [Stocchi 1983]; CTP + D-glucose -> CDP + D-glucose 6-phosphate [Stocchi 1983]; D-fructose + ATP -> ADP + D-fructose 6-phosphate (hexokinase III: 12.6% of the activity with glucose) [Stocchi 1983]; D-glucosamine + ATP -> ADP + D-glucosamine 6-phosphate (hexokinase III: 35% of the activity with glucose) [Stocchi 1983]; D-mannose + ATP -> ADP + D-mannose 6-phosphate (hexokinase III: 85% of the activity with glucose) [Stocchi 1983]; ITP + D-glucose -> IDP + D-glucose 6-phosphate (hexokinase III: 24% of the activity with glucose) [Stocchi 1983]; ITP + D-glucose -> IDP + D-glucose 6-phosphate (MgITP) [Stocchi 1983]; not: UTP [Stocchi 1983]; not: GTP [Stocchi 1983]; not: CTP [Stocchi 1983]
Cofactors in Sus scrofa: ATP [Vandercammen 1991, Stocchi 1983, Magnani 1983]
Metals and ions in Sus scrofa: Mg2+ (required) [Stocchi 1983]
Inhibitors (-) in Sus scrofa: palmitoyl-CoA (inhibition of enzymes from rat liver, pig liver, Buffo marinus, no inhibition: rat brain, bovine heart, yeast) [Vandercammen 1991]; phosphate [Vandercammen 1991]; Regulatory protein (inhibition of enzymes from rat liver, pig liver, Buffo marinus, no inhibition: rat brain, bovine heart, yeast) [Vandercammen 1991]; D-glucose (higher than 0.4 mM; inhibits hexokinase III) [Stocchi 1983, Magnani 1983]; D-glucose 6-phosphate [Stocchi 1983]; 2,3-diphosphoglycerate (hexokinase III) [Magnani 1983]; 2-phosphoglycerate (hexokinase III) [Magnani 1983]; 3-phosphoglycerate (hexokinase III) [Magnani 1983]; ADP (hexokinase III) [Magnani 1983]; ATP (ATP4-; hexokinase III; uncomplexed, competitive to MgATP2-, erythrocyte enzyme) [Magnani 1983]; D-fructose 1,6-diphosphate (hexokinase III) [Magnani 1983]; D-fructose 6-phosphate (hexokinase III) [Magnani 1983]; D-glucose 1,6-diphosphate (hexokinase III) [Magnani 1983]; D-glucose 6-phosphate (hexokinase III, poor inhibitor, not relieved by phosphate) [Magnani 1983]; dihydroxyacetonephosphate (hexokinase III) [Magnani 1983]; Mg2+ (competitive to MgATP2-; uncomplexed) [Magnani 1983]; not inhibited by glyceraldehyde 3-phosphate, pyruvate, lactate [Magnani 1983]; phosphate (hexokinase III) [Magnani 1983]; phosphoenolpyruvate (hexokinase III) [Magnani 1983]
Ki in Sus scrofa: 1.6 mM for palmitoyl-CoA [Vandercammen 1991]; 0.04 mM for D-glucose 1,6-diphosphate (hexokinase III, at 30°C, pH 7.2) [Magnani 1983]; 0.12 mM for D-glucose 6-phosphate (hexokinase III, at 30°C, pH 7.2) [Magnani 1983]; 0.5 mM for ADP (hexokinase III, at 30°C, pH 7.2) [Magnani 1983]; 0.5 mM for D-fructose 6-phosphate (hexokinase III, at 30°C, pH 7.2) [Magnani 1983]; 0.5 mM for ATP (uncomplexed ATP4-, hexokinase III, at 30°C, pH 7.2) [Magnani 1983]; 2.5 mM for D-fructose 1,6-diphosphate (hexokinase III, at 30°C, pH 7.2) [Magnani 1983]; 2.5 mM for dihydroxyacetonephosphate (hexokinase III, at 30°C, pH 7.2) [Magnani 1983]; 5 mM for 2,3-diphosphoglycerate (hexokinase III, at 30°C, pH 7.2) [Magnani 1983]; 7.8 mM for phosphate (hexokinase III, at 30°C, pH 7.2) [Magnani 1983]; 8 mM for phosphoenolpyruvate (hexokinase III, at 30°C, pH 7.2) [Magnani 1983]; 12 mM for 3-phosphoglycerate (hexokinase III, at 30°C, pH 7.2) [Magnani 1983]; 13 mM for 2-phosphoglycerate (hexokinase III, at 30°C, pH 7.2) [Magnani 1983]; 30 mM for Mg2+ (uncomplexed, hexokinase III, at 30°C, pH 7.2) [Magnani 1983]
KM in Sus scrofa: 5.5 mM for D-glucose (hexokinase IV) [Vandercammen 1991]; 0.014 mM for D-mannose (hexokinase III, at 30°C, pH 8.1) [Stocchi 1983]; 0.015 mM for D-glucose (hexokinase III, at 30°C, pH 8.1) [Stocchi 1983]; 0.033 mM for 2-deoxy-D-glucose (hexokinase III, at 30°C, pH 8.1) [Stocchi 1983]; 0.15 mM for D-glucose (hexokinase II, at 30°C, pH 8.1) [Stocchi 1983]; 0.2 mM for D-glucosamine (hexokinase III, at 30°C, pH 8.1) [Stocchi 1983]; 0.3 mM for ATP (hexokinase II, at 30°C, pH 8.1) [Stocchi 1983]; 0.5 mM for ATP (hexokinase III, at 30°C, pH 8.1) [Stocchi 1983, Magnani 1983]; 1.5 mM for D-fructose (hexokinase III, at 30°C, pH 8.1) [Stocchi 1983]; 2.5 mM for ITP (hexokinase III, at 30°C, pH 8.1) [Stocchi 1983]
Specific activity in Sus scrofa: 0.25 µmol/min/mg (hexokinase type II, at 37°C, pH 8.1) [Stocchi 1983]; 191.5 µmol/min/mg (hexokinase type III, at 37°C, pH 8.1) [Stocchi 1983]
Source tissue in Sus scrofa: liver [Vandercammen 1991]; erythrocyte (hexokinase types II and III, hexokinase III is the predominant form in adult pig erythrocytes, hexokinase II in newborn pig erythrocytes) [Stocchi 1983, Magnani 1983]; sperm (the presence of 0.5 mM glucose induces total hexokinase activity in supernatants from sperm extracts of 1.7 mIU/mg protein, while the same concentration of both fructose, mannose, and sorbitol induces total hexokinase activity from 0.3 mIU/mg protein to 0.60 IU/mg protein. Diluted boar sperm from fresh ejaculates phosphorylates glucose through the hexokinase step much more efficiently than fructose or mannose. This difference facilitates a much more rapid intake of glucose into glycolysis than the other sugars) [Medrano 2006]
Subunits in Sus scrofa: monomer (1 * 100000, hexokinase III, SDS-PAGE) [Stocchi 1983]
Molecular weight in Sus scrofa: 100000 Da (gel filtration) [Stocchi 1983]; 100000 Da (hexokinases II and III) [Stocchi 1983]
pH optimum in Sus scrofa: 8 (hexokinase type III) [Stocchi 1983]; 9 (hexokinase type II) [Stocchi 1983]; 7.2 (assay at) [Magnani 1983]
Temperature optimum in Sus scrofa: 37 °C (assay at) [Stocchi 1983]; 30 °C (assay at) [Magnani 1983]
pI in Sus scrofa: 4.3-4.4 (hexokinase III, isoelectric focusing) [Stocchi 1983]; 4.8 (hexokinase II, isoelectric focusing) [Stocchi 1983]
Thermal stability in Sus scrofa: 44 °C (5 mM sodium phosphate buffer, pH 7.5, 0.25 mM glucose, 10% v/v glycerol, 1 mM dithiothreitol, inactivation as a function of time, hexokinase type III is more stable than hexokinase type II) [Stocchi 1983]
Stability in Sus scrofa: D-glucose, D-fructose, D-mannose and high concentrations of glycerol, 10-15% v/v, stabilize the purified enzyme [Stocchi 1983]; sulfhydryl protecting agents, e.g. DTT or 2-mercaptoethanol, required for optimum stability [Stocchi 1983]
Purification in Sus scrofa: hexokinase III: 290000fold, hexokinase II: partial, 39160fold [Stocchi 1983]

Protein in Oryza sativa: HXK10 (Q2KNB5), HXK2 (Q2KNB9), HXK5 (Q5W676), HXK4 (Q6Z398), HXK1 (Q8LH82) [Cho 2006]; HXK7 (Q1WM16), HXK3 (Q2KNB4), HXK10 (Q2KNB5), HXK9 (Q2KNB7), HXK2 (Q2KNB9), HXK5 (Q5W676), HXK4 (Q6Z398), HXK1 (Q8LH82), HXK6 (Q8LQ68) [Cheng 2011]; studied in [Fukumoto 2013]
Natural substrates and products in Oryza sativa: OsHXK2 expression appears to be significantly upregulated in rice leaves by glucose and fructose [Cho 2006]; OsHXK5 expression appears to be significantly upregulated in rice leaves by glucose and fructose [Cho 2006]; OsHXK6 expression appeared to be significantly upregulated in rice leaves by glucose and fructose [Cho 2006]; OsHXK8 may function in the endosperm in the filling phase of rice seed development [Cho 2006]
Substrates and products in Oryza sativa: ATP + D-allose -> ADP + D-allose 6-phosphate (phosphorylation of D-allose at C6 by hexokinase is essential since it up-regulates expression of transcription factor OsABF1) [Fukumoto 2013]
Inhibitors (-) in Oryza sativa: D-mannoheptulose [Fukumoto 2013]
Localisation in Oryza sativa: plastid (stroma) [Cho 2006]; chloroplast stroma [Cheng 2011]; cytoplasm [Cheng 2011]; mitochondrion [Cheng 2011]; nucleus [Cheng 2011]
Source tissue in Oryza sativa: endosperm [Cho 2006]; endosperm (HXK6) [Cho 2006]; endosperm (HXK8) [Cho 2006]; flower [Cho 2006]; flower (HXK10 is expressed only in flowers) [Cho 2006]; flower (HXK6) [Cho 2006]; flower (HXK7) [Cho 2006]; flower (HXK8) [Cho 2006]; flower (HXK9) [Cho 2006]; leaf [Cho 2006]; leaf (excised leaves) [Cho 2006]; leaf (HXK8) [Cho 2006]; leaf (HXK9) [Cho 2006]; leaf (transcript level of OsHXK2 is increased markedly by the treatment with glucose or fructose, for 12 and 24 h. Activity in excised leaves) [Cho 2006]; leaf (transcript level of OsHXK5 is increased markedly by the treatment with glucose or fructose, for 12 and 24 h. Activity in excised leaves) [Cho 2006]; leaf (transcript levels of OsHXK6 is increased markedly by the treatment with glucose or fructose, for 12 and 24 h. Activity in excised leaves) [Cho 2006]; no detection of endogenous transcript for OsHXK1 in the various samples from leaves, roots, flowers, immature seeds, or sugar-treated or rice-blast-infected leaves [Cho 2006]; pollen [Cho 2006]; root [Cho 2006]; root (HXK6) [Cho 2006]; root (HXK7) [Cho 2006]; root (HXK8) [Cho 2006]; root (HXK9) [Cho 2006]; seed (immature, HXK7) [Cho 2006]; seed (OsHXK7 is expressed preferentially in seed coats. After the treatment with glucose or fructose, the expression of OsHXK7 is reduced significantly in immature seeds) [Cho 2006]; seed (OsHXK8 transcripts level remains high during the starch-filling phase. Immature seed) [Cho 2006]; seed (transcript increases gradually from the ovaries prior to pollination up to 56 days after flowering, following which it decreases. Immature seed) [Cho 2006]; seed (transcript level increases gradually from the ovaries prior to pollination up to 5-6 days after flowering, following which it decreases, HXK6) [Cho 2006]; seed (transcript level increases gradually from the ovaries prior to pollination up to 5-6 days after flowering, following which it decreases. Immature seed) [Cho 2006]; seed (transcript level increases gradually from the ovaries prior to pollination up to 56 days after flowering, following which it decreases, HXK6. Immature seed) [Cho 2006]; seed (transcript level increases gradually from the ovaries prior to pollination up to 56 days after flowering, following which it decreases. Immature seed) [Cho 2006]; seed (transcript level of OsHXK9 increases gradually from the ovaries prior to pollination up to 56 days after flowering, following which it decreases. Immature seed) [Cho 2006]
Variants in Oryza sativa: S177A (D-allose activates AtABI5 expression in transgenic gin2 (mutant glucose-insensitive2-1 (gin2), which has a null mutation in the glucose sensor gene of AtHXK1) over-expressing wild-type AtHXK1 but not in gin2 over-expressing the catalytic mutant AtHXK1S177A, indicating that the D-allose phosphorylation by HXK to D-allose 6-phosphate (A6P) is the first step for the up-regulation of AtABI5 gene expression as well as D-allose-induced growth inhibition) [Fukumoto 2013]
Cloning in Oryza sativa: HXK10 [Cho 2006]; HXK6 [Cho 2006]; HXK7 [Cho 2006]; HXK8 [Cho 2006]; HXK9 [Cho 2006]; expressed as GFP fusion protein in tobacco mesophyll protoplasts [Cheng 2011]
Names used in Oryza sativa: hexokinase-1 [Cho 2006]; hexokinase-10 [Cho 2006]; hexokinase-2 [Cho 2006]; hexokinase-4 [Cho 2006]; hexokinase-5 [Cho 2006]; hexokinase-6 [Cho 2006]; hexokinase-7 [Cho 2006]; hexokinase-8 [Cho 2006]; hexokinase-9 [Cho 2006]; Hxk1 [Cho 2006]; HXK10 [Cho 2006]; Hxk2 [Cho 2006]; HXK4 [Cho 2006]; HXK5 [Cho 2006]; HXK6 [Cho 2006]; HXK7 [Cho 2006]; HXK8 [Cho 2006]; HXK9 [Cho 2006]; OsHXK [Cheng 2011]; OsHXK1 [Cheng 2011]; OsHXK10 [Cheng 2011]; OsHXK2 [Cheng 2011]; OsHXK3 [Cheng 2011]; OsHXK4 [Cheng 2011]; OsHXK5 [Cheng 2011]; OsHXK6 [Cheng 2011]; OsHXK7 [Cheng 2011]; OsHXK9 [Cheng 2011]; hexokinase [Fukumoto 2013]

Protein in Trypanosoma brucei: bloodstream forms, stock 427 [Misset 1984]; HK (Q95PL2) [Morris 2006]; studied in [Chambers 2008, Dodson 2011, Heneberg 2019]
Natural substrates and products in Trypanosoma brucei: D-glucose + ATP -> D-glucose 6-phosphate + ADP (rate-limiting step in the glycolysis) [Misset 1984]; ATP + D-glucose -> ADP + D-glucose 6-phosphate [Heneberg 2019]
Substrates and products in Trypanosoma brucei: D-glucose + ATP -> ADP + D-glucose 6-phosphate [Misset 1984]; ATP + 2-deoxy-D-glucose -> ADP + 2-deoxy-D-glucose 6-phosphate [Morris 2006]; ATP + D-glucose -> ADP + D-glucose 6-phosphate [Morris 2006, Dodson 2011]; D-fructose + ATP -> ADP + D-fructose 6-phosphate [Morris 2006]; D-glucosamine + ATP -> ADP + D-glucosamine 6-phosphate [Morris 2006]; D-mannose + ATP -> ADP + D-mannose 6-phosphate [Morris 2006]; the C-terminal tail of TbHK1 is important for hexokinase activity [Morris 2006]; ATP + D-glucose -> ADP + D-glucose 6-phosphate (the enzyme shows a narrow substrate specificity, as it does not display activity towards fructose, mannose or galactose) [Heneberg 2019]
Cofactors in Trypanosoma brucei: ATP [Misset 1984]
Activators (+) in Trypanosoma brucei: glycerol 3-phosphate (influences enzyme activity at pH 6.5 by preventing substrate and product inhibition by ATP and ADP, respectively) [Dodson 2011]
Inhibitors (-) in Trypanosoma brucei: lauric acid (IC50: 0.0758 mM, TbHK1) [Morris 2006]; myristic acid (IC50: 0.0784 mM, TbHK1) [Morris 2006]; palmitic acid (IC50: 0.0624 mM, TbHK1) [Morris 2006]; lonidamine (lonidamine is toxic to cultured bloodstream form parasites and procyclic form parasites. Overexpression of TbHK1 protects procyclic forms from lonidamine) [Chambers 2008]; ADP [Dodson 2011]; quercetin (quercetin inhibition, but not binding, is relieved by glycerol 3-phosphate at pH 6.5) [Dodson 2011]; 2-(4-chlorophenyl)-1,2-benzothiazol-3(2H)-one [Heneberg 2019]; 2-(4-chlorophenyl)-5-fluoro-1,2-benzothiazol-3(2H)-one [Heneberg 2019]; 2-phenyl-1,2-benzothiazol-3(2H)-one [Heneberg 2019]; ebselen [Heneberg 2019]
IC50 in Trypanosoma brucei: 0.0624 mM for palmitic acid (IC50: 0.0624 mM, TbHK1) [Morris 2006]; 0.0758 mM for lauric acid (IC50: 0.0758 mM, TbHK1) [Morris 2006]; 0.0784 mM for myristic acid (IC50: 0.0784 mM, TbHK1) [Morris 2006]; 0.85 mM for lonidamine (recombinant enzyme) [Chambers 2008]; 4.2 mM for ADP (pH 6.5, temperature not specified in the publication) [Dodson 2011]; 10 mM for ADP (pH 7.4, temperature not specified in the publication) [Dodson 2011]; 0.00005 mM for ebselen (pH and temperature not specified in the publication) [Heneberg 2019]; 0.0011 mM for 2-(4-chlorophenyl)-1,2-benzothiazol-3(2H)-one (pH and temperature not specified in the publication) [Heneberg 2019]; 0.002 mM for 2-phenyl-1,2-benzothiazol-3(2H)-one (pH and temperature not specified in the publication) [Heneberg 2019]; 0.0038 mM for 2-(4-chlorophenyl)-5-fluoro-1,2-benzothiazol-3(2H)-one (pH and temperature not specified in the publication) [Heneberg 2019]
KM in Trypanosoma brucei: 0.009 mM for D-glucose (recombinant TbHK1) [Morris 2006]; 0.03 mM for D-mannose (recombinant TbHK1) [Morris 2006]; 0.035 mM for D-fructose (recombinant TbHK1) [Morris 2006]; 0.28 mM for ATP (recombinant TbHK1) [Morris 2006]; 0.22 mM for ATP (pH 6.5, temperature not specified in the publication) [Dodson 2011]; 0.28 mM for ATP (pH 7.4, temperature not specified in the publication) [Dodson 2011]; 0.04-0.06 mM for D-glucose (pH and temperature not specified in the publication) [Heneberg 2019]; 0.3-0.4 mM for ATP (pH and temperature not specified in the publication) [Heneberg 2019]
kcat in Trypanosoma brucei: 483.3 s-1 for D-glucose (recombinant TbHK1) [Morris 2006]
Specific activity in Trypanosoma brucei: 5.6 µmol/min/mg (in purified glycosomes, at 25°C, pH 7.6) [Misset 1984]; 190 µmol/min/mg (pure enzyme, at 25°C, pH 7.6) [Misset 1984]
Localisation in Trypanosoma brucei: glycosome [Misset 1984, Heneberg 2019]
Source tissue in Trypanosoma brucei: bloodstream form (TbHK1 is essential to the bloodstream form. Silencing the gene for 4 days reduces cellular hexokinase about 60% and leads to parasite death) [Chambers 2008]
Variants in Trypanosoma brucei: replacing the last 18 amino acids of TbHK1 with the corresponding residues of TbHK2 yields an inactive recombinant protein [Morris 2006]; replacing the last 18 amino acids of TbHK2 with the corresponding residues of TbHK1 yields an active recombinant protein with kinetic properties similar to those of TbHK1 [Morris 2006]; N469D (inactive mutant protein, TbHK1) [Morris 2006]
Subunits in Trypanosoma brucei: x * 50000, SDS-PAGE [Misset 1984]; dimer (the enzyme exists in a tetramer-dimer equilibrium) [Heneberg 2019]; tetramer (the enzyme exists in a tetramer-dimer equilibrium) [Heneberg 2019]
Molecular weight in Trypanosoma brucei: 50000 Da (x * 50000, SDS-PAGE) [Misset 1984]
pH optimum in Trypanosoma brucei: 7.6 (assay at) [Misset 1984]
pH range in Trypanosoma brucei: 6.5 (enzyme shows no activity) [Dodson 2011]; 7 (50% activity) [Dodson 2011]
Temperature optimum in Trypanosoma brucei: 25 °C (assay at) [Misset 1984]
pH stability in Trypanosoma brucei: hexokinase activity is pH-sensitive, but glycerol 3-phosphate prevents inactivation even maintaining detectable enzyme activity at pH 4.0 [Dodson 2011]
Storage in Trypanosoma brucei: 4°C, extensive dialysis of purified enzyme against 0.1 M Tris/HCl, pH 7.6, 1 mM dithiothreitol, 1 mM EDTA, 1 mM sodium azide, 0.2 M ammonium sulfate, stable [Misset 1984]
Cloning in Trypanosoma brucei: expression in Escherichia coli, recombinant TbHK2 lacks detectable enzymatic activity. Replacing the last 18 amino acids of TbHK2 with the corresponding residues of TbHK1 yields an active recombinant protein with kinetic properties similar to those of TbHK1 [Morris 2006]; expression in Escherichia coli, TbHK1 [Morris 2006]; expressed as a His-tagged fusion protein in Escherichia coli [Dodson 2011]
Purification in Trypanosoma brucei: 260fold [Misset 1984]; using affinity and ion-exchange chromatography [Dodson 2011]
Application in Trypanosoma brucei: pharmacology (hexokinase may be an excellent target for the development of a rational chemotherapy against the parasite) [Misset 1984]; medicine (TbHK1 is a valid therapeutic target while identifying a potential molecular target of the anti-trypanosomal agent lonidamine) [Chambers 2008]
Names used in Trypanosoma brucei: TbHK1 [Morris 2006, Chambers 2008, Dodson 2011]; TbHK2 [Morris 2006]; hexokinase 1 [Chambers 2008]; hexokinase [Dodson 2011, Heneberg 2019]

References:
[Misset 1984] Misset, O.; Opperdoes, F.R. Simultaneous purification of hexokinase, class-I fructose-bisphosphate aldolase, triosephosphate isomerase and phosphoglycerate kinase from Trypanosoma brucei (1984), Eur. J. Biochem., 144, 475-483.
[Racagni 1983] Racagni, G.E.; Machado de Domenech, E.E. Characterization of Trypanosoma cruzi hexokinase (1983), Mol. Biochem. Parasitol., 9, 181-188.
[Tahira 1980] Tahira, A.A.; Nakano, M.; Funayama, S.; Veiga, L.A. Purification and properties of hexokinase from Trypanosoma cruzi (1980), Arq. Biol. Tecnol. (Curitiba), 23, 283-294.
[Vandercammen 1991] Vandercammen, A.; Van Schaftingen, E. Competitive inhibition of liver glucokinase by its regulatory protein (1991), Eur. J. Biochem., 200, 545-551.
[Stocchi 1983] Stocchi, V.; Magnani, M.; Novelli, G.; Dacha, M.; Fornaini, G. Pig red blood cell hexokinase: Evidence for the presence of hexokinase types II and III, and their purification and characterization (1983), Arch. Biochem. Biophys., 226, 365-376.
[Magnani 1983] Magnani, M.; Stocchi, V.; Serafini, N.; Piatti, E.; Dacha, M.; Fornaini, G. Pig red blood cell hexokinase: Regulatory characteristics and possible physiological role (1983), Arch. Biochem. Biophys., 226, 377-387.
[Caceres 2003] Caceres, A.J.; Portillo, R.; Acosta, H.; Rosales, D.; Quinones, W.; Avilan, L.; Salazar, L.; Dubourdieu, M.; Michels, P.A.M.; Concepcion, J.L. Molecular and biochemical characterization of hexokinase from Trypanosoma cruzi (2003), Mol. Biochem. Parasitol., 126, 251-262.
[Morris 2006] Morris, M.T.; DeBruin, C.; Yang, Z.; Chambers, J.W.; Smith, K.S.; Morris, J.C. Activity of a second Trypanosoma brucei hexokinase is controlled by an 18-amino-acid C-terminal tail (2006), Eukaryot. Cell, 5, 2014-2023.
[Sanz-Rodriguez 2007] Sanz-Rodriguez, C.E.; Concepcion, J.L.; Pekerar, S.; Oldfield, E.; Urbina, J.A. Bisphosphonates as inhibitors of Trypanosoma cruzi hexokinase: kinetic and metabolic studies (2007), J. Biol. Chem., 282, 12377-12387.
[Medrano 2006] Medrano, A.; Garcia-Gil, N.; Ramio, L.; Montserrat Rivera, M.; Fernandez-Novell, J.M.; Ramirez, A.; Pena, A.; Dolors Briz, M.; Pinart, E.; Concha, I.I.; Bonet, S.; Rigau, T.; Rodriguez-Gil, J.E. Hexose-specificity of hexokinase and ADP-dependence of pyruvate kinase play important roles in the control of monosaccharide utilization in freshly diluted boar spermatozoa (2006), Mol. Reprod. Dev., 73, 1179-1194.
[Cho 2006] Cho, J.I.; Ryoo, N.; Ko, S.; Lee, S.K.; Lee, J.; Jung, K.H.; Lee, Y.H.; Bhoo, S.H.; Winderickx, J.; An, G.; Hahn, T.R.; Jeon, J.S. Structure, expression, and functional analysis of the hexokinase gene family in rice (Oryza sativa L.) (2006), Planta, 224, 598-611.
[Chambers 2008] Chambers, J.W.; Fowler, M.L.; Morris, M.T.; Morris, J.C. The anti-trypanosomal agent lonidamine inhibits Trypanosoma brucei hexokinase 1 (2008), Mol. Biochem. Parasitol., 158, 202-207.
[Cheng 2011] Cheng, W.; Zhang, H.; Zhou, X.; Liu, H.; Liu, Y.; Li, J.; Han, S.; Wang, Y. Subcellular localization of rice hexokinase (OsHXK) family members in the mesophyll protoplasts of tobacco (2011), Biol. Plant., 55, 173-177.
[Dodson 2011] Dodson, H.C.; Morris, M.T.; Morris, J.C. Glycerol 3-phosphate alters Trypanosoma brucei hexokinase activity in response to environmental change (2011), J. Biol. Chem., 286, 33150-33157.
[Fukumoto 2013] Fukumoto, T.; Kano, A.; Ohtani, K.; Inoue, M.; Yoshihara, A.; Izumori, K.; Tajima, S.; Shigematsu, Y.; Tanaka, K.; Ohkouchi, T.; Ishida, Y.; Nishizawa, Y.; Tada, Y.; Ichimura, K.; Gomi, K.; Yoo, S.D.; Sheen, J.; Akimitsu, K. Phosphorylation of D-allose by hexokinase involved in regulation of OsABF1 expression for growth inhibition in Oryza sativa L (2013), Planta, 237, 1379-1391.
[Heneberg 2019] Heneberg, P. Redox regulation of hexokinases (2019), Antioxid. Redox Signal., 30, 415-442 .